EC 3.4.22.1: cathepsin B (BRENDA) (part 6 of 17)
Reaction: Hydrolysis of proteins with broad specificity for peptide bonds. Preferentially cleaves -Arg-Arg-/- bonds in small molecule substrates (thus differing from cathepsin L). In addition to being an endopeptidase, shows peptidyl-dipeptidase activity, liberating C-terminal dipeptides
IC50 in Homo sapiens: 0.00055 mM for 7'',4'''-dimethylamentoflavone (IC50: 0.00055 mM) [Pan 2005]; 0.00168 mM for 4'''-methylamentoflavone (IC50: 0.00168 mM) [Pan 2005]; 0.00175 mM for amentoflavone (IC50: 0.00175 mM) [Pan 2005]; 0.0000018 mM for 3-(([(3S)-3-cyano-3-([N-(diphenylacetyl)-3-methyl-L-phenylalanyl]amino)propyl]oxy)methyl)benzoic acid (IC50: 0.0000018 mM) [Frlan 2006]; 0.00000194 mM for CA074 (irreversible inhibition, IC50: 0.00000194 mM) [Frlan 2006]; 0.000002 mM for 3-(([(3S)-3-((N-[(4-chloro-2-fluorophenyl)carbonyl]-3-methyl-L-phenylalanyl)amino)-3-cyanopropyl]oxy)methyl)benzoic acid (IC50: 0.000002 mM) [Frlan 2006]; 0.000004 mM for acetyl-Leu-Val-lysinal (IC50: 0.000004 mM) [Frlan 2006]; 0.0000041 mM for 5-([(2R)-2-cyano-2-([3-methyl-N-(3-oxo-1,3-dihydro-2-benzofuran-5-yl)-L-phenylalanyl]amino)ethoxy]methyl)-2-fluorobenzoic acid (IC50: 0.0000041 mM) [Frlan 2006]; 0.00000438 mM for CA030 (irreversible inhibition, IC50: 0.00000438 mM) [Frlan 2006]; 0.0000049 mM for 3-([(2R)-2-cyano-2-([3-methyl-N-(2-methyl-1,3-dioxo-2,3-dihydro-1H-isoindol-5-yl)-L-phenylalanyl]amino)ethoxy]methyl)benzoic acid (IC50: 0.0000049 mM) [Frlan 2006]; 0.000005 mM for 4-(([(3S)-3-cyano-3-([N-(diphenylacetyl)-3-methyl-L-phenylalanyl]amino)propyl]oxy)methyl)benzoic acid (IC50: 0.000005 mM) [Frlan 2006]; 0.000005 mM for N-[(1R)-1-cyano-2-([3-(2H-tetrazol-2-yl)benzyl]oxy)ethyl]-3-methyl-Na-(3-oxo-1,3-dihydro-2-benzofuran-5-yl)-L-phenylalaninamide (IC50: 0.000005 mM) [Frlan 2006]; 0.0000053 mM for 3-([(2R)-2-cyano-2-([3-methyl-N-(3-oxo-2,3-dihydro-1H-inden-5-yl)-L-phenylalanyl]amino)ethoxy]methyl)benzoic acid (IC50: 0.0000053 mM) [Frlan 2006]; 0.0000053 mM for 3-([(2R)-2-cyano-2-([N-(1,1-dimethyl-3-oxo-1,3-dihydro-2-benzofuran-5-yl)-3-methyl-L-phenylalanyl]amino)ethoxy]methyl)benzoic acid (IC50: 0.0000053 mM) [Frlan 2006]; 0.0000084 mM for WF14865A (irreversible inhibition, IC50: 0.0000084 mM) [Frlan 2006]; 0.0000087 mM for E-64c (irreversible inhibition, IC50: 0.00000870 mM) [Frlan 2006]; 0.0000094 mM for 3-(([(3S)-3-cyano-3-([3-methyl-N-(phenylcarbonyl)-L-phenylalanyl]amino)propyl]oxy)methyl)benzoic acid (IC50: 0.0000094 mM) [Frlan 2006]; 0.0000102 mM for N-[(1S)-3-(benzyloxy)-1-cyanopropyl]-Nalpha-(diphenylacetyl)-3-methyl-L-phenylalaninamide (IC50: 0.0000102 mM) [Frlan 2006]; 0.000012 mM for YM 51084 (IC50: 0.000012 mM) [Frlan 2006]; 0.0000122 mM for 5-(((2R)-2-cyano-2-[(3-methyl-N-phenyl-L-phenylalanyl)amino]ethoxy)methyl)-2-fluorobenzoic acid (IC50: 0.0000122 mM) [Frlan 2006]
IC50 in Homo sapiens: 0.000013 mM for WF14865B (irreversible inhibition, IC50: 0.000013 mM) [Frlan 2006]; 0.000016 mM for WF14861 (irreversible inhibition, IC50: 0.000016 mM) [Frlan 2006]; 0.000018 mM for 3-[(5S)-5-cyano-5-([N-(diphenylacetyl)-3-methyl-L-phenylalanyl]amino)pentyl]benzoic acid (IC50: 0.000018 mM) [Frlan 2006]; 0.0000213 mM for leupeptin (IC50: 0.0000213 mM) [Frlan 2006]; 0.000039 mM for acetyl-Phe-Val-arginal (IC50: 0.000039 mM) [Frlan 2006]; 0.000044 mM for benzyl [(1R)-1-((1-[hydroxy(3-oxo-2-phenylcycloprop-1-en-1-yl)methyl]-2-methylpropyl)carbamoyl)-2-methylpropyl]carbamate (IC50: 0.000044 mM) [Frlan 2006]; 0.000055 mM for E-64 (irreversible inhibition, IC50: 0.000055 mM) [Frlan 2006]; 0.0000624 mM for tokaramide A (IC50: 0.0000624 mM) [Frlan 2006]; 0.000073 mM for AM4299A (irreversible inhibition, IC50: 0.000073 mM) [Frlan 2006]; 0.0001 mM for acetyl-Leu-Phe-lysinal (IC50: 0.0001 mM) [Frlan 2006]; 0.000114 mM for cathestatin C (irreversible inhibition, IC50: 0.000114 mM) [Frlan 2006]; 0.00013 mM for acetyl-Leu-Leu-lysinal (IC50: 0.00013 mM) [Frlan 2006]; 0.00013 mM for AM4299B (irreversible inhibition, IC50: 0.000130 mM) [Frlan 2006]; 0.00014 mM for CA028 (irreversible inhibition, IC50: 0.000140 mM) [Frlan 2006]; 0.00015 mM for acetyl-Leu-Ile-arginal (IC50: 0.00015 mM) [Frlan 2006]; 0.0002 mM for TMC-52B (irreversible inhibition, IC50: 0.000200 mM) [Frlan 2006]; 0.00026 mM for cathestatin A (irreversible inhibition, IC50: 0.000260 mM) [Frlan 2006]; 0.00027 mM for estatin A (irreversible inhibition, IC50: 0.000270 mM) [Frlan 2006]; 0.00028 mM for cathestatin B (irreversible inhibition, IC50: 0.000280 mM) [Frlan 2006]; 0.00028 mM for TMC-52D (irreversible inhibition, IC50: 0.000280 mM) [Frlan 2006]; 0.00032 mM for estatin B (irreversible inhibition, IC50: 0.000320 mM) [Frlan 2006]; 0.00032 mM for TMC-52A (irreversible inhibition, IC50: 0.000320 mM) [Frlan 2006]; 0.00035 mM for Nalpha-[(benzyloxy)carbonyl]-N-[(5R,6R)-4,4-dioxido-7-oxo-4-thia-1-azabicyclo[3.2.0]hept-6-yl]-L-phenylalaninamide (IC50: 0.00035 mM) [Frlan 2006]; 0.00043 mM for Nalpha-[(benzyloxy)carbonyl]-N-[(3S,4R)-2-oxo-4-phenoxyazetidin-3-yl]-L-phenylalaninamide (IC50: 0.00043 mM) [Frlan 2006]; 0.00046 mM for TMC-52C (irreversible inhibition, IC50: 0.000460 mM) [Frlan 2006]; 0.00047 mM for Nalpha-[(benzyloxy)carbonyl]-N-[(2R,3S)-2-(carboxyoxy)-4-oxoazetidin-3-yl]-L-phenylalaninamide (IC50: 0.00047 mM) [Frlan 2006]; 0.0005 mM for Nalpha-[(benzyloxy)carbonyl]-N-[(5R,6R)-7-oxo-4-thia-1-azabicyclo[3.2.0]hept-6-yl]-L-phenylalaninamide (IC50: more than 0.00050 mM) [Frlan 2006]
IC50 in Homo sapiens: 0.00055 mM for 5,7-dihydroxy-2-(4-hydroxy-3-[7-methoxy-2-(4-methoxyphenyl)-4-oxo-4H-chromen-8-yl]phenyl)-4H-chromen-4-one (IC50: 0.00055 mM) [Frlan 2006]; 0.00071 mM for benzyl [(1S)-1-((1-[hydroxy(3-oxo-2-phenylcycloprop-1-en-1-yl)methyl]-2-methylpropyl)carbamoyl)-2-methylpropyl]carbamate (IC50: 0.00071 mM) [Frlan 2006]; 0.0011 mM for acetyl-Leu-Phe-arginal (IC50: 0.0011 mM) [Frlan 2006]; 0.00168 mM for 5,7-dihydroxy-2-(4-hydroxy-3-[7-hydroxy-2-(4-methoxyphenyl)-4-oxo-4H-chromen-8-yl]phenyl)-4H-chromen-4-one (IC50: 0.00168 mM) [Frlan 2006]; 0.00175 mM for 5,7-dihydroxy-2-(4-hydroxy-3-[7-hydroxy-2-(4-hydroxyphenyl)-4-oxo-4H-chromen-8-yl]phenyl)-4H-chromen-4-one (IC50: 0.00175 mM) [Frlan 2006]; 0.00176 mM for Nalpha-[(benzyloxy)carbonyl]-N-[(5R,6S)-7-oxo-4-oxa-1-azabicyclo[3.2.0]hept-6-yl]-L-phenylalaninamide (IC50: 0.00176 mM) [Frlan 2006]; 0.00205 mM for mizaridine (IC50: 0.00205 mM) [Frlan 2006]; 0.0026 mM for N-(3-methoxy-1,2,4-thiadiazolidin-5-yl)-L-leucyl-L-proline (IC50: 0.0026 mM) [Frlan 2006]; 0.00945 mM for benzyl [(1R)-2-((1-[hydroxy(3-oxo-2-phenylcycloprop-1-en-1-yl)methyl]-2-methylpropyl)amino)-1-methyl-2-oxoethyl]carbamate (IC50: 0.00945 mM) [Frlan 2006]; 0.0164 mM for Nalpha-[(benzyloxy)carbonyl]-N-[(6R)-4-oxido-7-oxo-4-thia-1-azabicyclo[3.2.0]hept-6-yl]-L-phenylalaninamide (IC50: 0.0164 mM) [Frlan 2006]; 0.021 mM for Na-[(benzyloxy)carbonyl]-N-(3-methoxy-1,2,4-thiadiazolidin-5-yl)-L-phenylalaninamide (IC50: 0.021 mM) [Frlan 2006]; 0.0229 mM for benzyl [(1R)-1-([2-hydroxy-1-methyl-2-(3-oxo-2-phenylcycloprop-1-en-1-yl)ethyl]carbamoyl)-2-methylpropyl]carbamate (IC50: 0.0229 mM) [Frlan 2006]; 0.029 mM for benzyl [(1R)-1-((1-[hydroxy(3-oxo-2-phenylcycloprop-1-en-1-yl)methyl]-4-methylpentyl)carbamoyl)-2-methylpropyl]carbamate (IC50: 0.0290 mM) [Frlan 2006]; 0.037 mM for benzyl N-(3-methoxy-1,2,4-thiadiazolidin-5-yl)-L-alanyl-L-phenylalaninate (IC50: 0.037 mM) [Frlan 2006]; 0.074 mM for N-(3-phenyl-1,2,4-thiadiazolidin-5-yl)-L-leucyl-L-proline (IC50: 0.074 mM) [Frlan 2006]; 0.1 mM for benzyl [(1R)-1-([1-benzyl-2-hydroxy-2-(3-oxo-2-phenylcycloprop-1-en-1-yl)ethyl]carbamoyl)-2-methylpropyl]carbamate (IC50: more than 0.1 mM) [Frlan 2006]; 0.3 mM for N-(3-carboxy-1,2,4-thiadiazolidin-5-yl)-L-leucyl-L-proline (IC50: 0.300 mM) [Frlan 2006]; 0.367 mM for 3-methylbutyl N-[(3-methoxy-1,2,4-thiadiazolidin-5-yl)carbamoyl]-L-leucyl-L-prolinate (IC50: 0.367 mM) [Frlan 2006]; 0.39 mM for N-[(3-methoxy-1,2,4-thiadiazolidin-5-yl)carbamoyl]-L-leucyl-L-proline (IC50: 0.390 mM) [Frlan 2006]
IC50 in Homo sapiens: 0.447 mM for N-(3-methyl-1,2,4-thiadiazolidin-5-yl)-L-leucyl-L-proline (IC50: 0.447 mM) [Frlan 2006]; 4.4 mM for ethyl 1-[(2R)-2-((1S)-1-(acetyloxy)-2-[((N-[(2,4-difluorophenyl)carbonyl]-L-phenylalanyl)amino)oxy]-2-oxoethyl)pentanoyl]prolinate (IC50: 4.4 mM) [Frlan 2006]; 0.00058 mM for HIF (IC50: 0.00058 mM) [Zeng 2006]; 0.00062 mM for AMF4 (IC50: 0.00062 mM) [Zeng 2006]; 0.00025 mM for 5-amino-1-(phenylsulfonyl)-1H-pyrazol-3-yl thiophene-2-carboxylate [Myers 2007]; 0.00044 mM for 5-amino-1-[(4-fluorophenyl)sulfonyl]-1H-pyrazol-3-yl thiophene-2-carboxylate [Myers 2007]; 0.00069 mM for 5-amino-1-[(4-methoxyphenyl)sulfonyl]-1H-pyrazol-3-yl thiophene-2-carboxylate [Myers 2007]; 0.00126 mM for 5-amino-1-[(4-fluorophenyl)sulfonyl]-1H-pyrazol-3-yl furan-2-carboxylate [Myers 2007]; 0.00175 mM for 5-amino-1-[(4-methylphenyl)sulfonyl]-1H-pyrazol-3-yl furan-2-carboxylate [Myers 2007]; 0.00199 mM for 5-amino-1-[(4-methylphenyl)sulfonyl]-1H-pyrazol-3-yl thiophene-2-carboxylate [Myers 2007]; 0.14 mM for di-(2-ethylhexyl)phthalate (recombinant enzyme, in Hank's balanced salt solution containing 2 mM L-cysteine, pH 7.0, at 37°C) [Hoang 2008a]; 0.23 mM for dibutyl phthalate (recombinant enzyme, in Hank's balanced salt solution containing 2 mM L-cysteine, pH 7.0, at 37°C) [Hoang 2008a]; 0.38 mM for di-(2-ethylhexyl)phthalate (wild type enzyme, in 0.4 M sodium potassium phosphate buffer (pH 6.0) containing 8 mM dithiothreitol and 4 mM EDTA, at 37°C) [Hoang 2008a]; 0.42 mM for dibutyl phthalate (wild type enzyme, in 0.4 M sodium potassium phosphate buffer (pH 6.0) containing 8 mM dithiothreitol and 4 mM EDTA, at 37°C) [Hoang 2008a]; 0.000334 mM for chloro(triphenylphosphine)gold(I) [Gunatilleke 2008a, Gunatilleke 2008b]; 0.018 mM for chloro(ethyldiphenylphosphine)gold(I) [Gunatilleke 2008a]; 0.1 mM for chloro(diethylphenylphosphine)gold(I) [Gunatilleke 2008a]; 0.25 mM for (triethylphosphine)gold(I) chloride [Gunatilleke 2008a]; 0.000289 mM for chloro[[1,1'-biphenyl]-4-yldiphenylphosphine]gold(I) [Gunatilleke 2008b]; 0.000765 mM for chloro(tris(p-fluorophenyl)phosphine)gold(I) [Gunatilleke 2008b]; 0.0097 mM for chloro[4-(diphenylphosphino-kappaP)benzoato]gold(I) [Gunatilleke 2008b]; 0.0097 mM for chloro[tris(pentafluorophenyl)phosphine]gold(I) [Gunatilleke 2008b]; 0.064 mM for chloro[diphenyl(phenylmethyl)phosphine]gold(I) [Gunatilleke 2008b]; 0.075 mM for sodium chloro[[4,4',4''-(phosphinidyne-kappaP)tris[benzenesulfonato]]aurate] [Gunatilleke 2008b]; 0.078 mM for chloro[tris(p-methoxyphenyl)phosphine]gold(I) [Gunatilleke 2008b]
IC50 in Homo sapiens: 0.18 mM for chloro[N-[2-(diphenylphosphino-kappaP)ethyl]benzamide]gold(I) [Gunatilleke 2008b]; 0.204 mM for chloro[4-(diphenylphosphino-kappaP)benzenamine]gold(I) [Gunatilleke 2008b]; 0.23 mM for chloro[diphenyl[4-(2-phenyl-1,3-dioxolan-2-yl)phenyl]phosphine-kappaP]gold(I) [Gunatilleke 2008b]; 0.28 mM for chloro[N-[2-(diphenylphosphino-kappaP)ethyl]benzeneacetamide]gold(I) [Gunatilleke 2008b]; 0.35 mM for chloro[N-[2-(diphenylphosphino-kappaP)ethyl]benzenepropanamide]gold(I) [Gunatilleke 2008b]; 0.000011 mM for [1-(2-cyano-tetrahydro-pyridazine-1-carbonyl)-2-methyl-propyl]-carbamic acid benzyl ester (pH 5.5, 30°C) [Kim 2008]; 0.000023 mM for 1-[1-[(2-cyanotetrahydropyridazin-1(2H)-yl)carbonyl]-2-methylpropyl]-3-[3-(trifluoromethyl)phenyl]urea (pH 5.5, 30°C) [Kim 2008]; 0.000032 mM for 1-(3-chlorophenyl)-3-[1-[(2-cyanotetrahydropyridazin-1(2H)-yl)carbonyl]-2-methylpropyl]urea (pH 5.5, 30°C) [Kim 2008]; 0.000032 mM for 1-[1-[(2-cyanotetrahydropyridazin-1(2H)-yl)carbonyl]-2-methylpropyl]-3-(3-methylphenyl)urea (pH 5.5, 30°C) [Kim 2008]; 0.000038 mM for tert-butyl ([1-[(2-cyanotetrahydropyridazin-1(2H)-yl)carbonyl]-2-methylpropyl]carbamoyl)carbamate (pH 5.5, 30°C) [Kim 2008]; 0.00004 mM for 1-(4-cyanophenyl)-3-[1-[(2-cyanotetrahydropyridazin-1(2H)-yl)carbonyl]-2-methylpropyl]urea (pH 5.5, 30°C) [Kim 2008]; 0.000053 mM for 1-[1-[(2-cyanotetrahydropyridazin-1(2H)-yl)carbonyl]-2-methylpropyl]-3-phenylurea (pH 5.5, 30°C) [Kim 2008]; 0.00011 mM for 1-(4-chlorophenyl)-3-[1-[(2-cyanotetrahydropyridazin-1(2H)-yl)carbonyl]-2-methylpropyl]urea (pH 5.5, 30°C) [Kim 2008]; 0.0000088 mM for chloro-[2,2'-(thio-kappaS)bis[ethanethiolato-kappaS]] oxorhenium(V) [Fricker 2008]; 0.00012 mM for (2(1H)-pyridinethionato-kappaS2)[2,6-bis[(mercapto-kappaS)methyl]pyridine-kappaN] oxorhenium(V) [Fricker 2008]; 0.00018 mM for [2-(mercapto-kappaS)benzoato(2-)-kappaO][2-[(2-pyridinyl-kappaN)methyl]phenyl-kappaC]Au(III) [Fricker 2008]; 0.0004 mM for aceto[2,6-bis[(butylthio-kappaS)methyl]phenyl-kappaC]-,(SP-4-3)Pd(II) [Fricker 2008]; 0.0006 mM for diacetato(2-((2dimethylamino)methyl)phenyl)-Au(III) [Fricker 2008]; 0.00061 mM for malonato(2-((2dimethylamino)methyl)phenyl)Au(III) [Fricker 2008]; 0.00085 mM for dichloro[2-[(2-pyridinyl-kappaN)methyl]phenyl-kappaC]Au(III) [Fricker 2008]; 0.0009 mM for (chloro)[2,6-bis[(mercapto-kappaS)methyl]pyridine-kappaN1] oxorhenium(V) [Fricker 2008]; 0.00126 mM for (methanethiolato)[2,2'-(thio-kappaS)bis[ethanethiolato-kappaS]] oxorhenium(V) [Fricker 2008]
IC50 in Homo sapiens: 0.00129 mM for diaceto[2-[(2-pyridinyl-kappaN)methyl]-phenyl-kappaC]Au(III)- (SP-4-3) [Fricker 2008]; 0.00136 mM for dichloro(2-((2dimethylamino)methyl)phenyl)Au(III) [Fricker 2008]; 0.00152 mM for (chloro)(pryidinyl)(2-((2dimethylamino)methyl)phenyl)Pd(II) [Fricker 2008]; 0.00171 mM for (chloro)(isopropylamine)(2-((2dimethylamino)methyl)phenyl)Pd(II) [Fricker 2008]; 0.00274 mM for aceto[2,6-bis[(phenylthio-kappaS)methyl]phenyl-kappaC]-, (SP-4-3)Pd(II) [Fricker 2008]; 0.005 mM for (acetato)(isopropylamine)(2-((2dimethylamino)-methyl)phenyl)Pd(II) [Fricker 2008]; 0.00651 mM for (p-methoxyphenylthiolato-S)[2,6-bis[(mercapto-kappaS)methyl]pyridine-kappaN] oxorhenium(V) [Fricker 2008]; 0.01346 mM for aceto[2,6-bis[(methylthio-kappaS)methyl]phenyl-kappaC]-,(SP-4-3)Pd(II) [Fricker 2008]; 0.0886 mM for (p-methoxyphenylthiolato-S)[2,2'-(thio-kappaS)bis[ethanethiolato-kappaS]] oxorhenium(V) [Fricker 2008]; 0.000023 mM for ethoxy-L-trans-epoxysuccinyl-Ile-Ala-OH (pH not specified in the publication, temperature not specified in the publication) [Tomoo 2010]; 0.000024 mM for ethoxy-L-trans-epoxysuccinyl-Ile-Ile-OH (pH not specified in the publication, temperature not specified in the publication) [Tomoo 2010]; 0.000029 mM for benzylamido-L-trans-epoxysuccinyl-Ile-Pro-OH (pH not specified in the publication, temperature not specified in the publication) [Tomoo 2010]; 0.000038 mM for CA-074-Me (pH not specified in the publication, temperature not specified in the publication) [Tomoo 2010]; 0.00012 mM for CA030 (pH not specified in the publication, temperature not specified in the publication) [Tomoo 2010]; 0.00041 mM for ethoxy-L-trans-epoxysuccinyl-Thr-Ile-OH (pH not specified in the publication, temperature not specified in the publication) [Tomoo 2010]; 0.0091 mM for propylcarbonyl-L-trans-epoxysuccinyl-Ile-O-benzyl ester (pH not specified in the publication, temperature not specified in the publication) [Tomoo 2010]; 0.0153 mM for ethoxy-L-trans-epoxysuccinyl-Gly-Pro-OH (pH not specified in the publication, temperature not specified in the publication) [Tomoo 2010]; 0.024 mM for ethoxy-L-trans-epoxysuccinyl-Ile-OH (pH not specified in the publication, temperature not specified in the publication) [Tomoo 2010]; 0.046 mM for benzylamido-L-trans-epoxysuccinyl-Ile-O-benzyl ester (pH not specified in the publication, temperature not specified in the publication) [Tomoo 2010]; 0.068 mM for propylcarbonyl-L-trans-epoxysuccinyl-Ile-Pro-O-methyl ester (pH not specified in the publication, temperature not specified in the publication) [Tomoo 2010]
IC50 in Homo sapiens: 0.000046 mM for CID 66541 (pH not specified in the publication, temperature not specified in the publication) [Huryn 2009]; 0.000071 mM for CID 647501 (pH not specified in the publication, temperature not specified in the publication) [Huryn 2009]; 0.000072 mM for CID 653297 (pH not specified in the publication, temperature not specified in the publication) [Huryn 2009]; IC50 values of palladacycles in cytotoxicity assay, overview [Spencer 2009a]; 0.349 mM for [Ir(III)-pentamethylcyclopentadienyl-methyl(1,3,5-triaza-7-phosphatricyclo-[3.3.1.1]decane)Cl2]OTf (pH 6.0, 30°C) [Casini 2010]; 0.353 mM for Ru(II)-pentamethylcyclopentadienyl 1,3,5-triaza-7-phosphatricyclo-[3.3.1.1]decane N-acetyl-L-cysteine-N'-methylamide (pH 6.0, 30°C) [Casini 2010]; 0.4 mM for [Ru(II)-pentamethylcyclopentadienyl-(1,3,5-triaza-7-phosphatatricyclo[3.3.1.1]decane)Cl2] (above, pH 6.0, 30°C) [Casini 2010]; 0.5 mM for [Ir(III)-pentamethylcyclopentadienyl-(1,3,5-triaza-7-phosphatricyclo-[3.3.1.1]decane)2Cl]PF6 (above, pH 6.0, 30°C) [Casini 2010]; 0.5 mM for [Ir(III)-pentamethylcyclopentadienyl-methyl(1,3,5-triaza-7-phosphatricyclo-[3.3.1.1]decane)Cl](OTf)PF6 (above, pH 6.0, 30°C) [Casini 2010]; 0.5 mM for [Ir(III)-pentamethylcyclopentadienyl-(1,3,5-triaza-7-phospatatricyclo[3.3.1.1]decane)Cl2] (above, pH 6.0, 30°C) [Casini 2010]; 702 mM for 2A2 monoclonal antibody (pH 6.0, 37°C, versus substrate DQ-collagen IV) [Mirkovic 2009]; 761 mM for 2A2 monoclonal antibody (pH 6.0, 37°C, versus substrate BODIPY FL casein) [Mirkovic 2009]; 0.0000006 mM for Human cystatin C (pH 6.0, 22°C) [Beckham 2009]; 0.00037 mM for human cystatin A (pH 6.0, 22°C) [Beckham 2009]; 0.00041 mM for sheep cystatin B (pH 6.0, 22°C) [Beckham 2009]; 0.00026 mM for CID 3243128 (pH not specified in the publication, temperature not specified in the publication) [Zhou 2010]; 0.00044 mM for CID 3241895 (pH not specified in the publication, temperature not specified in the publication) [Zhou 2010]; 0.0007 mM for CID 3240114 (pH not specified in the publication, temperature not specified in the publication) [Zhou 2010]; 0.00085 mM for CID 3243025 (pH not specified in the publication, temperature not specified in the publication) [Zhou 2010]; 0.00092 mM for CID 653862 (pH not specified in the publication, temperature not specified in the publication) [Zhou 2010]; 0.0012 mM for CID 3236798 (pH not specified in the publication, temperature not specified in the publication) [Zhou 2010]; 0.0013 mM for CID 647599 (pH not specified in the publication, temperature not specified in the publication) [Zhou 2010]
IC50 in Homo sapiens: 0.00175 mM for CID 651936 (pH not specified in the publication, temperature not specified in the publication) [Zhou 2010]; 0.002 mM for CID 646525 (pH not specified in the publication, temperature not specified in the publication) [Zhou 2010]; 0.0021 mM for CID 654815 (pH not specified in the publication, temperature not specified in the publication) [Zhou 2010]; 0.0021 mM for CID 665480 (pH not specified in the publication, temperature not specified in the publication) [Zhou 2010]; 0.00225 mM for CID 5293426 (pH not specified in the publication, temperature not specified in the publication) [Zhou 2010]; 0.0028 mM for CID 11834381 (pH not specified in the publication, temperature not specified in the publication) [Zhou 2010]; 0.0032 mM for CID 11834392 (pH not specified in the publication, temperature not specified in the publication) [Zhou 2010]; 0.0042 mM for CID 794694 (pH not specified in the publication, temperature not specified in the publication) [Zhou 2010]; 0.0064 mM for CID 648315 (pH not specified in the publication, temperature not specified in the publication) [Zhou 2010]; 0.0067 mM for CID 658111 (pH not specified in the publication, temperature not specified in the publication) [Zhou 2010]; 0.0071 mM for CID 2212050 (pH not specified in the publication, temperature not specified in the publication) [Zhou 2010]; 0.0086 mM for CID 3243168 (pH not specified in the publication, temperature not specified in the publication) [Zhou 2010]; 0.0089 mM for CID 658724 (pH not specified in the publication, temperature not specified in the publication) [Zhou 2010]; 0.0094 mM for CID 2998380 (pH not specified in the publication, temperature not specified in the publication) [Zhou 2010]; 0.0096 mM for CID 655490 (pH not specified in the publication, temperature not specified in the publication) [Zhou 2010]; 0.0115 mM for CID 286532 (pH not specified in the publication, temperature not specified in the publication) [Zhou 2010]; 0.0123 mM for CID 646749 (pH not specified in the publication, temperature not specified in the publication) [Zhou 2010]; 0.0142 mM for CID 714967 (pH not specified in the publication, temperature not specified in the publication) [Zhou 2010]; 0.0184 mM for CID 3250046 (pH not specified in the publication, temperature not specified in the publication) [Zhou 2010]; 0.0197 mM for CID 658152 (pH not specified in the publication, temperature not specified in the publication) [Zhou 2010]; 0.0223 mM for CID 3685806 (pH not specified in the publication, temperature not specified in the publication) [Zhou 2010]
IC50 in Homo sapiens: 0.0331 mM for CID 11834389 (pH not specified in the publication, temperature not specified in the publication) [Zhou 2010]; 0.0339 mM for CID 573353 (pH not specified in the publication, temperature not specified in the publication) [Zhou 2010]; 0.0372 mM for CID 971438 (pH not specified in the publication, temperature not specified in the publication) [Zhou 2010]; 0.0385 mM for CID 660829 (pH not specified in the publication, temperature not specified in the publication) [Zhou 2010]; 0.04 mM for CID 658964 (pH not specified in the publication, temperature not specified in the publication) [Zhou 2010]; 0.045 mM for CID 653316 (pH not specified in the publication, temperature not specified in the publication) [Zhou 2010]; 0.046 mM for CID 1506381 (pH not specified in the publication, temperature not specified in the publication) [Zhou 2010]; IC50 values for cell proliferation of prenylated benzophenones from Rheedia brasiliensis, overview [Murata 2010]; 0.000046 mM for N-phenyl-3-(propyldisulfanyl)-3-chloro-acrylamide (in 100 mM Na2HPO4, 1.25 mM EDTA., pH 6.8, at 25°C) [Wisastra 2011]; 0.0041 mM for 5-chloro-2-(2-chloro-4,5-dimethoxyphenethyl)isothiazol-3(2H)-one (in 100 mM Na2HPO4, 1.25 mM EDTA., pH 6.8, at 25°C) [Wisastra 2011]; 0.0073 mM for 5-chloro-2-pentyl-1,2-thiazol-3(2H)-one (in 100 mM Na2HPO4, 1.25 mM EDTA., pH 6.8, at 25°C) [Wisastra 2011]; 0.0085 mM for methyl 3-(4,5-dichloro-3-oxo-1,2-thiazol-2(3H)-yl)propanoate (in 100 mM Na2HPO4, 1.25 mM EDTA., pH 6.8, at 25°C) [Wisastra 2011]; 0.011 mM for methyl 3-(5-chloro-4-methyl-3-oxo-1,2-thiazol-2(3H)-yl)propanoate (in 100 mM Na2HPO4, 1.25 mM EDTA., pH 6.8, at 25°C) [Wisastra 2011]; 0.011 mM for methyl 4-(5-chloro-3-oxo-1,2-thiazol-2(3H)-yl)butanoate (in 100 mM Na2HPO4, 1.25 mM EDTA., pH 6.8, at 25°C) [Wisastra 2011]; 0.012 mM for methyl 3-(5-chloro-3-oxo-1,2-thiazol-2(3H)-yl)propanoate (in 100 mM Na2HPO4, 1.25 mM EDTA., pH 6.8, at 25°C) [Wisastra 2011]; 0.012 mM for N-phenyl-3-(propyldisulfanyl)acrylamide (in 100 mM Na2HPO4, 1.25 mM EDTA., pH 6.8, at 25°C) [Wisastra 2011]; 0.013 mM for 2-pentyl-1,2-thiazol-3(2H)-one (in 100 mM Na2HPO4, 1.25 mM EDTA., pH 6.8, at 25°C) [Wisastra 2011]; 0.013 mM for 5-chloro-2-phenylisothiazol-3(2H)-one (in 100 mM Na2HPO4, 1.25 mM EDTA., pH 6.8, at 25°C) [Wisastra 2011]; 0.014 mM for ethyl 3-(5-chloro-3-oxo-1,2-thiazol-2(3H)-yl)propanoate (in 100 mM Na2HPO4, 1.25 mM EDTA., pH 6.8, at 25°C) [Wisastra 2011]; 0.024 mM for methyl 6-(3-(propyldisulfanyl)acrylamido)hexanoate (in 100 mM Na2HPO4, 1.25 mM EDTA., pH 6.8, at 25°C) [Wisastra 2011]
IC50 in Homo sapiens: 0.042 mM for 5-chloro-2-(3-chloro-4-fluorophenyl)-1,2-thiazol-3(2H)-one (in 100 mM Na2HPO4, 1.25 mM EDTA., pH 6.8, at 25°C) [Wisastra 2011]; 0.1 mM for 2-phenylisothiazol-3(2H)-one (IC50 above 0.1 mM, in 100 mM Na2HPO4, 1.25 mM EDTA., pH 6.8, at 25°C) [Wisastra 2011]; 0.1 mM for 2-(3-chloro-4-fluorophenyl)-1,2-thiazol-3(2H)-one (IC50 above 0.1 mM, in 100 mM Na2HPO4, 1.25 mM EDTA., pH 6.8, at 25°C) [Wisastra 2011]; 0.00000427 mM for ethyl (2S,3S)-3-(((S)-1-(hexylamino)-4-(methylthio)-1-oxobutan-2-yl)carbamoyl)oxirane-2-carboxylate (37°C, pH not specified in the publication) [Zhang 2017]; 0.00000661 mM for CA-074 (37°C, pH not specified in the publication) [Zhang 2017]; 0.00000716 mM for ethyl (2S,3S)-3-(((S)-4-(methylthio)-1-oxo-1-((3-phenylpropyl)amino)butan-2-yl)carbamoyl)oxirane-2-carboxylate (37°C, pH not specified in the publication) [Zhang 2017]; 0.00001203 mM for E64d (37°C, pH not specified in the publication) [Zhang 2017]; 0.00002368 mM for ethyl (2S,3S)-3-(((S)-4-(methylthio)-1-oxo-1-((4-phenylbutyl)-amino)butan-2-yl)carbamoyl)oxirane-2-carboxylate (37°C, pH not specified in the publication) [Zhang 2017]; 0.00002409 mM for ethyl (2S,3S)-3-(((S)-1-((3-fluorophenethyl)amino)-4-(methylthio)-1-oxobutan-2-yl)carbamoyl)oxirane-2-carboxylate (37°C, pH not specified in the publication) [Zhang 2017]; 0.00007427 mM for ethyl (2S,3S)-3-(((S)-4-(methylthio)-1-oxo-1-(pentan-3-ylamino)butan-2-yl)carbamoyl)oxirane-2-carboxylate (37°C, pH not specified in the publication) [Zhang 2017]; 0.00000224 mM for CA-074 (pH and temperature not specified in the publication) [Schmitz 2019]; 0.00000228 mM for CA-030 (pH and temperature not specified in the publication) [Schmitz 2019]; 0.0049 mM for myricetin (pH and temperature not specified in the publication) [Ramalho 2015]; 0.0082 mM for quercetin (pH and temperature not specified in the publication) [Ramalho 2015]
KM in Homo sapiens: 0.046 mM for benzyloxycarbonyl-Arg-Arg-4-methylcoumaryl-7-amide [Buttle 1988]; 0.071 mM for benzyloxycarbonyl-Phe-Arg-4-methylcoumaryl-7-amide [Buttle 1988]; 0.184 mM for benzyloxycarbonyl-Arg-Arg-4-methylcoumaryl-7-amide [Baricos 1988]; 0.252 mM for benzyloxycarbonyl-Phe-Arg-4-methylcoumaryl-7-amide [Baricos 1988]; 0.012 mM for benzyloxycarbonyl-Val-Lys-Lys-Arg-4-methoxy-beta-naphthylamide [Simon 1986]; 0.022 mM for benzyloxycarbonyl-Ala-Arg-Arg-4-methoxy-beta-naphthylamide [Simon 1986]; 0.038 mM for benzyloxycarbonyl-Arg-Arg-4-methylcoumaryl-7-amide [Simon 1986]; 0.038 mM for benzyloxycarbonyl-Phe-Arg-4-methylcoumaryl-7-amide [Simon 1986]; 0.05 mM for Arg-4-methylcoumaryl-7-amide [Simon 1986]; 0.055 mM for benzyloxycarbonyl-Arg-Arg-4-methoxy-beta-naphthylamide [Simon 1986]; 0.467 mM for benzyloxycarbonyl-Arg-Arg-4-methylcoumaryl-7-amide [Steed 1998]; 0.0004 mM for 2,4-dinitrophenyl-GFVFW-OH (pH 6.0, 37°C) [Cezari 2002]; 0.0005 mM for 2,4-dinitrophenyl-GFLFW-OH (pH 6.0, 37°C) [Cezari 2002]; 0.0005 mM for 2,4-dinitrophenyl-GFFFW-OH (pH 6.0, 37°C) [Cezari 2002]; 0.0006 mM for 2,4-dinitrophenyl-GFQFW-OH (pH 6.0, 37°C) [Cezari 2002]; 0.0007 mM for 2,4-dinitrophenyl-GFHFW-OH (pH 6.0, 37°C) [Cezari 2002]; 0.0008 mM for 2,4-dinitrophenyl-GFEFW-OH (pH 6.0, 37°C) [Cezari 2002]; 0.0008 mM for 2,4-dinitrophenyl-GFRKW-OH (pH 6.0, 37°C) [Cezari 2002]; 0.0011 mM for 2,4-dinitrophenyl-GFYFW-OH (pH 6.0, 37°C) [Cezari 2002]; 0.0011 mM for 2,4-dinitrophenyl-GYRFW-OH (pH 6.0, 37°C) [Cezari 2002]; 0.0012 mM for 2,4-dinitrophenyl-GFSFW-OH (pH 6.0, 37°C) [Cezari 2002]; 0.0012 mM for 2,4-dinitrophenyl-GFRFW-OH (pH 6.0, 37°C) [Cezari 2002]; 0.0014 mM for 2,4-dinitrophenyl-GFGFW-OH (pH 6.0, 37°C) [Cezari 2002]; 0.0016 mM for 2,4-dinitrophenyl-GFAFW-OH (pH 6.0, 37°C) [Cezari 2002]; 0.0017 mM for 2,4-dinitrophenyl-GFLFW-OH (pH 6.0, 37°C) [Cezari 2002]; 0.0018 mM for 2,4-dinitrophenyl-GFRVW-OH (pH 6.0, 37°C) [Cezari 2002]; 0.0019 mM for 2,4-dinitrophenyl-GIRFW-OH (pH 6.0, 37°C) [Cezari 2002]; 0.0021 mM for 2,4-dinitrophenyl-GFKFW-OH (pH 6.0, 37°C) [Cezari 2002]; 0.0021 mM for 2,4-dinitrophenyl-GFRLW-OH (pH 6.0, 37°C) [Cezari 2002]; 0.0021 mM for Abz-FF-3-dinitrophenyl-2,3-diaminopropionic acid-W-OH (pH 6.0, 37°C) [Cezari 2002]; 0.0022 mM for 2,4-dinitrophenyl-GPRFW-OH (pH 6.0, 37°C) [Cezari 2002]; 0.0022 mM for 2,4-dinitrophenyl-GFRWF-OH (pH 6.0, 37°C) [Cezari 2002]; 0.0023 mM for 2,4-dinitrophenyl-GVRFW-OH (pH 6.0, 37°C) [Cezari 2002]; 0.003 mM for Abz-FR-3-dinitrophenyl-2,3-diaminopropionic acid-W-OH (pH 6.0, 37°C) [Cezari 2002]
KM in Homo sapiens: 0.0033 mM for 2,4-dinitrophenyl-GFRIW-OH (pH 6.0, 37°C) [Cezari 2002]; 0.0034 mM for 2,4-dinitrophenyl-GFDFW-OH (pH 6.0, 37°C) [Cezari 2002]; 0.0036 mM for 2,4-dinitrophenyl-GFRYW-OH (pH 6.0, 37°C) [Cezari 2002]; 0.0038 mM for 2,4-dinitrophenyl-GSRFW-OH (pH 6.0, 37°C) [Cezari 2002]; 0.0038 mM for Abz-FR-epsilon-dinitrophenyl-L-lysyl-2,3-diaminopropionic acid-W-OH (pH 6.0, 37°C) [Cezari 2002]; 0.0041 mM for 2,4-dinitrophenyl-GKRFW-OH (pH 6.0, 37°C) [Cezari 2002]; 0.0042 mM for 2,4-dinitrophenyl-GFRWL-OH (pH 6.0, 37°C) [Cezari 2002]; 0.0045 mM for 2,4-dinitrophenyl-GFRQW-OH (pH 6.0, 37°C) [Cezari 2002]; 0.0045 mM for 2,4-dinitrophenyl-GFRHW-OH (pH 6.0, 37°C) [Cezari 2002]; 0.005 mM for 2,4-dinitrophenyl-GFRRW-OH (pH 6.0, 37°C) [Cezari 2002]; 0.0052 mM for 2,4-dinitrophenyl-GFRAW-OH (pH 6.0, 37°C) [Cezari 2002]; 0.0053 mM for 2,4-dinitrophenyl-GFRDW-OH (pH 6.0, 37°C) [Cezari 2002]; 0.0055 mM for 2,4-dinitrophenyl-GFRWD-OH (pH 6.0, 37°C) [Cezari 2002]; 0.0066 mM for 2,4-dinitrophenyl-GRRFW-OH (pH 6.0, 37°C) [Cezari 2002]; 0.0066 mM for 2,4-dinitrophenyl-GFRWY-OH (pH 6.0, 37°C) [Cezari 2002]; 0.0077 mM for 2,4-dinitrophenyl-GFRGW-OH (pH 6.0, 37°C) [Cezari 2002]; 0.0086 mM for 2,4-dinitrophenyl-GHRFW-OH (pH 6.0, 37°C) [Cezari 2002]; 0.009 mM for 2,4-dinitrophenyl-GFRWA-OH (pH 6.0, 37°C) [Cezari 2002]; 0.0095 mM for 2,4-dinitrophenyl-GFRSW-OH (pH 6.0, 37°C) [Cezari 2002]; 0.0096 mM for 2,4-dinitrophenyl-GDRFW-OH (pH 6.0, 37°C) [Cezari 2002]; 0.0096 mM for 2,4-dinitrophenyl-GFREW-OH (pH 6.0, 37°C) [Cezari 2002]; 0.0106 mM for 2,4-dinitrophenyl-GLRFW-OH (pH 6.0, 37°C) [Cezari 2002]; 0.0106 mM for 2,4-dinitrophenyl-GFRWE-OH (pH 6.0, 37°C) [Cezari 2002]; 0.0115 mM for 2,4-dinitrophenyl-GFRWR-OH (pH 6.0, 37°C) [Cezari 2002]; 0.012 mM for 2,4-dinitrophenyl-GERFW-OH (pH 6.0, 37°C) [Cezari 2002]; 0.012 mM for 2,4-dinitrophenyl-GFRWI-OH (pH 6.0, 37°C) [Cezari 2002]; 0.0124 mM for 2,4-dinitrophenyl-GFRWP-OH (pH 6.0, 37°C) [Cezari 2002]; 0.0126 mM for 2,4-dinitrophenyl-GFRWK-OH (pH 6.0, 37°C) [Cezari 2002]; 0.0128 mM for 2,4-dinitrophenyl-GFRWS-OH (pH 6.0, 37°C) [Cezari 2002]; 0.0161 mM for 2,4-dinitrophenyl-GARFW-OH (pH 6.0, 37°C) [Cezari 2002]; 0.0162 mM for 2,4-dinitrophenyl-GFRWG-OH (pH 6.0, 37°C) [Cezari 2002]; 0.0177 mM for Abz-FR-epsilon-dinitrophenyl-L-lysyl-2,3-diaminopropionic acid-P-OH (pH 6.0, 37°C) [Cezari 2002]; 0.0179 mM for Abz-FRA-epsilon-dinitrophenyl-L-lysyl-2,3-diaminopropionic acid-OH (pH 6.0, 37°C) [Cezari 2002]; 0.0223 mM for 2,4-dinitrophenyl-GFRWV-OH (pH 6.0, 37°C) [Cezari 2002]

References:
[Buttle 1988] Buttle, D.J.; Bonner, B.C.; Burnett, D.; Barrett, A.J. A catalytically active high-Mr form of human cathepsin B from sputum (1988), Biochem. J., 254, 693-699.
[Baricos 1988] Baricos, W.H.; Zhou, Y.; Mason, R.W.; Barrett, A.J. Human kidney cathepsins B and L. Characterization and potential role in degradation of glomerular basement membrane (1988), Biochem. J., 252, 301-304.
[Simon 1986] Simon, J.; Duffy, M.J. Characterization of a cathepsin B-like enzyme from breast cancer (1986), Biochem. Soc. Trans., 14, 460.
[Steed 1998] Steed, P.M.; Lasala, D.; Liebman, J.; Wigg, A.; Clark, K.; Knap, A.K. Characterization of recombinant human cathepsin B expressed at high levels in baculovirus (1998), Protein Sci., 7, 2033-2037.
[Cezari 2002] Cezari, M.H.; Puzer, L.; Juliano, M.A.; Carmona, A.K.; Juliano, L. Cathepsin B carboxydipeptidase specificity analysis using internally quenched fluorescent peptides (2002), Biochem. J., 368, 365-369.
[Pan 2005] Pan, X.; Tan, N.; Zeng, G.; Zhang, Y.; Jia, R. Amentoflavone and its derivatives as novel natural inhibitors of human Cathepsin B (2005), Bioorg. Med. Chem., 13, 5819-5825.
[Frlan 2006] Frlan, R.; Gobec, S. Inhibitors of cathepsin B (2006), Curr. Med. Chem., 13, 2309-2327.
[Zeng 2006] Zeng, G.Z.; Pan, X.L.; Tan, N.H.; Xiong, J.; Zhang, Y.M. Natural biflavones as novel inhibitors of cathepsin B and K (2006), Eur. J. Med. Chem., 41, 1247-1552.
[Myers 2007] Myers, M.C.; Napper, A.D.; Motlekar, N.; Shah, P.P.; Chiu, C.H.; Beavers, M.P.; Diamond, S.L.; Huryn, D.M.; Smith, A.B. Identification and characterization of 3-substituted pyrazolyl esters as alternate substrates for cathepsin B: the confounding effects of DTT and cysteine in biological assays (2007), Bioorg. Med. Chem. Lett., 17, 4761-4766.
[Hoang 2008a] Hoang, V.L.; Li, Y.; Kim, S.K. Cathepsin B inhibitory activities of phthalates isolated from a marine Pseudomonas strain (2008), Bioorg. Med. Chem. Lett., 18, 2083-2088.
[Gunatilleke 2008a] Gunatilleke, S.S.; de Oliveira, C.A.; McCammon, J.A.; Barrios, A.M. Inhibition of cathepsin B by Au(I) complexes: a kinetic and computational study (2008), J. Biol. Inorg. Chem., 13, 555-561.
[Gunatilleke 2008b] Gunatilleke, S.S.; Barrios, A.M. Tuning the Au(I)-mediated inhibition of cathepsin B through ligand substitutions (2008), J. Inorg. Biochem., 102, 555-563.
[Kim 2008] Kim, S.H.; Jhon, D.J.; Song, J.H.; No, J.S.; Kang, N.S. Effect of novel N-cyano-tetrahydro-pyridazine compounds, a class of cathepsin K inhibitors, on the bone resorptive activity of mature osteoclasts (2008), Bioorg. Med. Chem. Lett., 18, 3988-3991.
[Fricker 2008] Fricker, S.P.; Mosi, R.M.; Cameron, B.R.; Baird, I.; Zhu, Y.; Anastassov, V.; Cox, J.; Doyle, P.S.; Hansell, E.; Lau, G.; Langille, J.; Olsen, M.; Qin, L.; Skerlj, R.; Wong, R.S.; Santucci, Z.; McKerrow, J.H. Metal compounds for the treatment of parasitic diseases (2008), J. Inorg. Biochem., 102, 1839-1845.
[Tomoo 2010] Tomoo, K. Development of cathepsin inhibitors and structure-based design of cathepsin B-specific inhibitor (2010), Curr. Top. Med. Chem., 10, 696-707.
[Huryn 2009] Huryn, D.M.; Smith, A.B. The identification, characterization and optimization of small molecule probes of cysteine proteases: experiences of the Penn center for molecular discovery with cathepsin B and cathepsin L (2009), Curr. Top. Med. Chem., 9, 1206-1216.
[Spencer 2009a] Spencer, J.; Casini, A.; Zava, O.; Rathnam, R.P.; Velhanda, S.K.; Pfeffer, M.; Callear, S.K.; Hursthouse, M.B.; Dyson, P.J. Excellent correlation between cathepsin B inhibition and cytotoxicity for a series of palladacycles (2009), Dalton Trans., 2009, 10731-10735.
[Casini 2010] Casini, A.; Edafe, F.; Erlandsson, M.; Gonsalvi, L.; Ciancetta, A.; Re, N.; Ienco, A.; Messori, L.; Peruzzini, M.; Dyson, P.J. Rationalization of the inhibition activity of structurally related organometallic compounds against the drug target cathepsin B by DFT (2010), Dalton Trans., 39, 5556-5563.
[Mirkovic 2009] Mirkovic, B.; Premzl, A.; Hodnik, V.; Doljak, B.; Jevnikar, Z.; Anderluh, G.; Kos, J. Regulation of cathepsin B activity by 2A2 monoclonal antibody (2009), FEBS J., 276, 4739-4751.
[Beckham 2009] Beckham, S.A.; Piedrafita, D.; Phillips, C.I.; Samarawickrema, N.; Law, R.H.; Smooker, P.M.; Quinsey, N.S.; Irving, J.A.; Greenwood, D.; Verhelst, S.H.; Bogyo, M.; Turk, B.; Coetzer, T.H.; Wijeyewickrema, L.C.; Spithill, T.W.; Pike, R.N. A major cathepsin B protease from the liver fluke Fasciola hepatica has atypical active site features and a potential role in the digestive tract of newly excysted juvenile parasites (2009), Int. J. Biochem. Cell Biol., 41, 1601-1612.
[Zhou 2010] Zhou, Z.; Wang, Y.; Bryant, S.H. QSAR models for predicting cathepsin B inhibition by small molecules - continuous and binary QSAR models to classify cathepsin B inhibition activities of small molecules (2010), J. Mol. Graph. Model., 28, 714-727.
[Murata 2010] Murata, R.M.; Yatsuda, R.; dos Santos, M.H.; Kohn, L.K.; Martins, F.T.; Nagem, T.J.; Alencar, S.M.; de Carvalho, J.E.; Rosalen, P.L. Antiproliferative effect of benzophenones and their influence on cathepsin activity (2010), Phytother. Res., 24, 379-383.
[Wisastra 2011] Wisastra, R.; Ghizzoni, M.; Maarsingh, H.; Minnaard, A.J.; Haisma, H.J.; Dekker, F.J. Isothiazolones; thiol-reactive inhibitors of cysteine protease cathepsin B and histone acetyltransferase PCAF (2011), Org. Biomol. Chem., 9, 1817-1822.
[Zhang 2017] Zhang, X.; Yang, X.; Wang, H.; Li, S.; Guo, K.; Jiang, D.; Xiao, J.; Liang, D. Design, synthesis, and structure-activity relationship study of epoxysuccinyl-peptide derivatives as cathepsin B inhibitors (2017), Biol. Pharm. Bull., 40, 1240-1246 .
[Schmitz 2019] Schmitz, J.; Gilberg, E.; Loeser, R.; Bajorath, J.; Bartz, U.; Guetschow, M. Cathepsin B Active site mapping with peptidic substrates and inhibitors (2019), Bioorg. Med. Chem., 27, 1-15 .
[Ramalho 2015] Ramalho, S.D.; de Sousa, L.R.; Burger, M.C.; Lima, M.I.; da Silva, M.F.; Fernandes, J.B.; Vieira, P.C. Evaluation of flavonols and derivatives as human cathepsin B inhibitor (2015), Nat. Prod. Res., 29, 2212-2214 .